MNXR128558: enoyl-CoA hydratase 2

Reaction: (2E)-hexenoyl-CoA + H2O = (3R)-hydroxyhexanoyl-CoA
Mass and charge balanced.
EC numbers: 4.2.1.119 (enoyl-CoA hydratase 2)

The same reaction in each source database:
- Rhea 46720: (3R)-hydroxyhexanoyl-CoA = (2E)-hexenoyl-CoA + H2O
- SABIO-RK 13238: H2O + trans-Hex-2-enoyl-CoA = (R)-3-Hydroxyhexanoyl-CoA
